Relations of Homo sapiens EIF4G2 in Comparative Toxicogenomics Database, through Pathway Commons
Pathway Commons computed the links between genes from records about chemicals. Many just mean that two genes share a chemical or a treatment in the cited papers.

EIF4G2 has its expression controlled by INS [PMID 28628672]; PDCD4 [PMID 17259349].
EIF4G2 has its state changed by ABCC1 [PMID 12018890, 18491231, 23052202]; AQP9 [PMID 15336539, 16968895, 18491231, 19100828, 23563754, 25953102]; CSF3 [PMID 18491231, 22940758]; SLC2A1 [PMID 17064664, 18491231].
EIF4G2 is affected by 2,4,6-tribromophenol [PMID 31675489]; 2,4-dibromophenyl 2,4,6-tribromophenyl ether [PMID 31675489]; 2-methylcholine [PMID 21179406]; 3,3',5,5'-tetrabromobisphenol A [PMID 31675489]; 3-isobutyl-1-methyl-7H-xanthine [PMID 28628672]; Arsenic Trioxide [PMID 18491231]; CGP 52608 [PMID 28238834]; FR900359 [PMID 37730182]; LY294002 [PMID 18491231]; Resveratrol [PMID 18089832]; acrolein [PMID 32699268, 32845096]; all-trans-retinoic acid [PMID 18491231]; alpha-pinene [PMID 32699268]; atrazine [PMID 22378314]; belinostat [PMID 19606018]; bisphenol A [PMID 25181051, 30903817, 31675489, 37567409]; bisphenol F [PMID 28628672, 34186270]; calcitriol [PMID 18491231]; cisplatin [PMID 25450742]; cobalt dichloride [PMID 19320972]; dexamethasone [PMID 28628672]; diethylstilbestrol [PMID 36621641]; dimethyl sulfoxide [PMID 18491231]; disodium selenite [PMID 18175754]; doxorubicin [PMID 29803840].
EIF4G2 is affected by hydrogen peroxide [PMID 21179406]; indometacin [PMID 28628672]; ivermectin [PMID 32959892]; menadione [PMID 20044591]; ozone [PMID 32699268, 32845096, 35430440]; perfluorooctane-1-sulfonic acid [PMID 24301089]; phorbol 13-acetate 12-myristate [PMID 18491231]; ribonucleotide; sirolimus [PMID 18491231]; sodium arsenite [PMID 30528433]; titanium dioxide [PMID 30910687]; trichostatin A [PMID 19606018]; valproic acid [PMID 25979313]; volatile organic compound [PMID 32699268].
EIF4G2 is in a complex with RORA.